Category: Hyperthyroidism
Organism: Homo sapiens
Source: DisGeNet, disease

Members (9):
AQP1, CARTPT, CAT, GPX1, GSR, PON1, SOD1, SOD2, TSHR